MRPL14: pathway-derived functional interactions
Reactome functional interaction network. Organism: Homo sapiens.

MRPL14 is acted on by [catalysis, same complex, shared input] AURKAIP1, CHCHD1, DAP3, ERAL1, KGD4, MRPS10, MRPS11, MRPS12, MRPS14, MRPS15, MRPS16, MRPS17, MRPS18A, MRPS18B, MRPS18C, MRPS2, MRPS21, MRPS22, MRPS23, MRPS24, MRPS25, MRPS26, MRPS27, MRPS28, MRPS30, MRPS31, MRPS33, MRPS34, MRPS35, MRPS5, MRPS6, MRPS7, MRPS9, PTCD3.
MRPL14 is acted on by [catalysis, shared input] MTIF2, MTIF3.
MRPL14 is functionally linked, without direction, to [same complex, shared input] GFM1, GFM2, MRPL58, MRRF, MTRF1L, TUFM.
MRPL14 is functionally linked, without direction, to [same complex] GADD45GIP1, MRPL1, MRPL10, MRPL11, MRPL12, MRPL13, MRPL15, MRPL16, MRPL17, MRPL18, MRPL19, MRPL2, MRPL20, MRPL21, MRPL22, MRPL23, MRPL24, MRPL27, MRPL28, MRPL3, MRPL30, MRPL32, MRPL33, MRPL34, MRPL35, MRPL36, MRPL37, MRPL38, MRPL39, MRPL4, MRPL40, MRPL41, MRPL42, MRPL43, MRPL44, MRPL45, MRPL46, MRPL47, MRPL48, MRPL49, MRPL50, MRPL51, MRPL52, MRPL53, MRPL54, MRPL55, MRPL57, MRPL9, OXA1L.